Hsd3b4 (MGI:MGI:96236)
GO-CAM causal activity model. Organism: Mus musculus.

Other statements:
- Hsd3b4 (located in mitochondrial inner membrane) [high throughput direct assay: PMID 12865426]
- Hsd3b4 (located in mitochondrion (part of brain)) [high throughput direct assay: PMID 14651853]
- Hsd3b4 (located in mitochondrion (part of heart)) [high throughput direct assay: PMID 14651853]
- Hsd3b4 (located in mitochondrion (part of liver)) [high throughput direct assay: PMID 14651853]
- Hsd3b4 (located in mitochondrion (part of metanephros)) [high throughput direct assay: PMID 14651853]
- Hsd3b4 (located in mitochondrion) [high throughput direct assay: PMID 18614015]